dusp26 (ZFIN:ZDB-GENE-180105-1)
Organism: Danio rerio
Type: Gene Ontology causal activity model

Annotated activities:
- dusp26 acts causally upstream of or within axonogenesis [mutant phenotype: PMID 28701747]
- dusp26 acts causally upstream of or within retina layer formation [mutant phenotype: PMID 28701747]
- dusp26 acts causally upstream of or within neuron development [mutant phenotype: PMID 28701747]
- dusp26 acts causally upstream of or within lens development in camera-type eye [mutant phenotype: PMID 28701747]